Candidate Homo sapiens genes, from OCR of the figure and alias matching: ILK, RHOA, SRC

Caption: Proposed mechanism for how αvβ3 integrin signaling could be mediating fibronectin matrix assembly in TM cells. Recent studies by Schiller et al. suggest that there are alternative ways in which stress fibers can be assembled by integrin signaling. Signaling from α5β1 integrins can activate a RhoA/ROCK-dependent signaling pathway that results in myosin phosphorylation. In contrast, αvβ3 integrin signaling can use a separate ROCK-independent pathway that utilizes RhoA/mDia, which promotes enhanced F-actin polymerization that is required for the formation of stress fibers. In addition, these actin filaments are necessary for the formation of fibrillar adhesions that are the sites of fibronectin fibrillogenesis. Together these two processes lead to stronger contractile forces that could ultimately lead to the enhanced fibronectin matrix assembly demonstrated by CAβ3 cells.
Paper: Activation of αvβ3 Integrin Alters Fibronectin Fibril Formation in Human Trabecular Meshwork Cells in a ROCK-Independent Manner. Mark S. Filla, et al. Invest Ophthalmol Vis Sci. 2019 Sep;60(12):3897-3913. PMC6750892, F11
Pathway figure: Proposed mechanism for how AvB3 integrin signaling could be mediating fibronectin matrix assembly in TM cells
